A biochemical reaction

Equation:
2,3,2'3'-Tetrakis(3-hydroxytetradecanoyl)-D-glucosaminyl-1,6-beta-D-glucosamine 1,4'-bisphosphate + H2O <=> Deacyl-lipid IVA + (R)-3-Hydroxymyristic acid

Compounds:
  H2O (C00001, H2O)
  2,3,2'3'-Tetrakis(3-hydroxytetradecanoyl)-D-glucosaminyl-1,6-beta-D-glucosamine 1,4'-bisphosphate (C04919, C68H130N2O23P2)
  Deacyl-lipid IVA (C21984, C54H104N2O21P2)
  (R)-3-Hydroxymyristic acid (C22001, C14H28O3)

Substrate-product pairs:
  2,3,2'3'-Tetrakis(3-hydroxytetradecanoyl)-D-glucosaminyl-1,6-beta-D-glucosamine 1,4'-bisphosphate / Deacyl-lipid IVA (RC00055)
  2,3,2'3'-Tetrakis(3-hydroxytetradecanoyl)-D-glucosaminyl-1,6-beta-D-glucosamine 1,4'-bisphosphate / (R)-3-Hydroxymyristic acid (RC00523)

Pathways:
  Lipopolysaccharide biosynthesis (map00540)

The reaction described above: lipid-IVA hydroxyacylhydrolase
KEGG reaction R12199

Enzymes:
  (EC 3.1.1.-)

Orthologs:
  lipid A 3-O-deacylase (pagL, K12976)
